MNXR176293: rhamnogalacturonase A

Reaction: [rhamnogalacturonan I oligosaccharide]-beta-D-galacturonate (MNXM21562) + L-Rhamnose-rhamnogalacturonan (MNXM735760) = Rhamnogalacturonans-I (MNXM740404) + H2O (WATER)
Not balanced or not checked.
Compounds:
- [rhamnogalacturonan I oligosaccharide]-beta-D-galacturonate (MNXM21562; metacycM:Rhamnogalacturonan-D-galacturonate), C6H9O7*, charge 0, SMILES [*]O[C@@H]1[C@H](O)[C@@H](O)[C@H](O)O[C@@H]1C(=O)O
- L-Rhamnose-rhamnogalacturonan (MNXM735760; seedM:cpd27370), C6H11O5*, charge 0, SMILES [*]O[C@@H]1O[C@@H](C)[C@H](O)[C@@H](O)[C@H]1O
- Rhamnogalacturonans-I (MNXM740404; seedM:cpd28101), C24H34O21*2, charge -2, SMILES [*]O[C@@H]1O[C@@H](C)[C@H](O)[C@@H](O)[C@H]1O[C@H]1O[C@H](C(=O)[O-])[C@H](O[C@@H]2O[C@@H](C)[C@H](O)[C@@H](O)[C@H]2O[C@H]2O[C@H](C(=O)[O-])[C@H](O[*])[C@H](O)[C@H]2O)[C@H](O)[C@H]1O
- H2O (WATER; mnx:WATER), H2O, charge 0, SMILES [H]O[H]
EC numbers: 3.2.1.171 (rhamnogalacturonan hydrolase)

The same reaction in each source database:
- ModelSEED rxn22498 (rhamnogalacturonase A; RG-hydrolase; RGase A; RXN-12172.c; rhamnogalacturonan alpha-D-GalA-(1->2)-alpha-L-Rha hydrolase; rhamnogalacturonan hydrolase): H2O + Rhamnogalacturonans-I = L-Rhamnose-rhamnogalacturonan + Rhamnogalacturonan-D-galacturonate
